# Renal cysts and diabetes syndrome
Organism: Homo sapiens
Source: DisGeNet, disease

Members (2):
1. HNF1B, HNF4A